Organism: Homo sapiens
Source: OmniPath curated transcription factor targets

Targets, with the resources that list them (3):
- ISL1 (ISL LIM homeobox 1): CollecTRI, DoRothEA, TRRUST; PMID 15161765
- INS (insulin): CollecTRI, DoRothEA, ExTRI, GEREDB, NTNU.Curated, RegNetwork, TRED, TRRUST; PMID 10567552, 10601637, 10891400, 11263967, 17299998, 17426099, 21263211
- GCG (glucagon): CollecTRI, DoRothEA, ExTRI, GEREDB, NTNU.Curated, TRRUST; PMID 10567552, 10891400, 11845228, 17263687, 17426099, 21263211, 21824254

Transcription factor: PAX4 (paired box 4)
